Organism: Homo sapiens

Steps:

1. AAMP gene expression is positively regulated by VEGF
Expression of the AAMP gene, encoding Angio-associated migratory cell protein, is positively regulated by VEGF in a dose- and time-dependent manner through an unknown mechanism (Hu et al. 2016). AAMP was first found to be expressed in blood vessels. High levels of AAMP are found in endothelial cells, cytotrophoblasts and cancer cell lines, and it is typically expressed in cells with a migratory phenotype, including vascular endothelial and smooth muscle cells, renal proximal tubular cells and activated T lymphocytes (Beckner et al. 1995, Beckner et al. 1999). At a subcellular level, AAMP localizes to the cytosol, to the plasma membrane, and to the extracellular matrix (Beckner et al. 1999, Hu et al. 2016). AAMP contains two Ig-homology domains, a putative membrane association domain and six WD40 repeats (Beckner et al. 1995, Reid et al. 2011). The WD40 repeats are predicted to be organized in a beta-propeller architecture, with a disorganized linker region between WD40 repeats 4 and 5 mapping to the putative membrane association domain (Reid et al. 2011).
VEGF facilitates translocation of AAMP to the plasma membrane. Increased AAMP levels and plasma membrane localization can active RHOA signaling and promote cellular migration and angiogenesis (Hu et al. 2016). AAMP-mediated activation of RHOA activity promotes migration of vascular smooth muscle cells and is implicated in hyperplasia of neointima after vascular injury, which contributes to atherosclerosis and restenosis (Vogt et al. 2008).
AAMP promotes migration of HECV cells (human umbilical vein endothelial cell line) and positively regulates expression of VE-cadherin (CDH5) (Yin et al. 2014).
Inputs: AAMP gene [nucleoplasm]
Outputs: AAMP [cytosol]
Positive regulators: VEGFA dimer [extracellular region]
Where:
  VEGFA dimer = complex of 2 VEGFA
Evidence (PubMed): 26350504, 7743515, 18634987, 21172430, 10329261
Follows, from another pathway: Homodimerization of VEGF proteins
Leads on, in another pathway, to: AAMP binds to TBXA2R; AAMP binds EGFR

Members (sub-pathways included) (110): 6771, 6779, 6786, 8371, 8713, 9132, AAMP, ABI1, ABI2, AHCYL1, AKT1, AKT2, AKT3, AXL, BAIAP2, BCAR1, BRK1, CALM1, CAV1, CDC42, CDH5, CRK, CTNNA1, CTNNB1, CTNND1, CYBA, CYBB, CYFIP1, CYFIP2, DOCK1, ELMO1, ELMO2, FLT1, FLT4, FYN, HRAS, HSP90AA1, HSPB1, ITGAV, ITGB3, ITPR1, ITPR2, ITPR3, JUP, KDR, KRAS, MAPK11, MAPK12, MAPK13, MAPK14, MAPKAP1, MAPKAPK2, MAPKAPK3, MLST8, MTOR, NCF1, NCF2, NCF4, NCK1, NCK2, NCKAP1, NCKAP1L, NOS3, NRAS, NRP1, NRP2, PAK1, PAK2, PAK3, PDPK1, PGF, PIK3CA, PIK3CB, PIK3R1, PIK3R2, PLCG1, PRKACA, PRKACB, PRKACG, PRKCA, PRKCB, PRKCD, PRKCZ, PRR5, PTK2, PTK2B, PXN, RAC1, RASA1, RHOA, RICTOR, ROCK1, ROCK2, SH2D2A, SHB, SHC2, SPHK1, SRC, THEM4, TRIB3, VAV1, VAV2, VAV3, VEGFA, VEGFB, VEGFC, VEGFD, WASF1, WASF2, WASF3
Severe acute respiratory syndrome coronavirus 2 genes: M, N

Name of the pathway: Signaling by VEGF
Reactome R-HSA-194138; GO: vascular endothelial growth factor receptor signaling pathway (GO:0048010)

Part of: Signaling by Receptor Tyrosine Kinases
Contains the pathways:
- VEGFA-VEGFR2 Pathway
- Neuropilin interactions with VEGF and VEGFR
- VEGF ligand-receptor interactions

In normal development vascular endothelial growth factors (VEGFs) are crucial regulators of vascular development during embryogenesis (vasculogenesis) and blood-vessel formation in the adult (angiogenesis). In tumor progression, activation of VEGF pathways promotes tumor vascularization, facilitating tumor growth and metastasis. Abnormal VEGF function is also associated with inflammatory diseases including atherosclerosis, and hyperthyroidism. The members of the VEGF and VEGF-receptor protein families have distinct but overlapping ligand-receptor specificities, cell-type expression, and function. VEGF-receptor activation in turn regulates a network of signaling processes in the body that promote endothelial cell growth, migration and survival (Hicklin and Ellis, 2005; Shibuya and Claesson-Welsh, 2006).
Molecular features of the VGF signaling cascades are outlined in the figure below (from Olsson et al. 2006; Nature Publishing Group). Tyrosine residues in the intracellular domains of VEGF receptors 1, 2,and 3 are indicated by dark blue boxes; residues susceptible to phosphorylation are numbered. A circled R indicates that phosphorylation is regulated by cell state (VEGFR2), by ligand binding (VEGFR1), or by heterodimerization (VEGFR3). Specific phosphorylation sites (boxed numbers) bind signaling molecules (dark blue ovals), whose interaction with other cytosolic signaling molecules (light blue ovals) leads to specific cellular (pale blue boxes) and tissue-level (pink boxes) responses in vivo. Signaling cascades whose molecular details are unclear are indicated by dashed arrows. DAG, diacylglycerol; EC, endothelial cell; eNOS, endothelial nitric oxide synthase; FAK, focal adhesion kinase; HPC, hematopoietic progenitor cell; HSP27, heat-shock protein-27; MAPK, mitogen-activated protein kinase; MEK, MAPK and ERK kinase; PI3K, phosphatidylinositol 3' kinase; PKC, protein kinase C; PLCgamma, phospholipase C-gamma; Shb, SH2 and beta-cells; TSAd, T-cell-specific adaptor.
In the current release, the first events in these cascades - the interactions between VEGF proteins and their receptors - are annotated.
Evidence (PubMed): 13678960, 16835467, 16633338, 16336962, 15585754